Flavonoid biosynthetic pathway
Involvement of Salicylic Acid on Antioxidant and Anticancer Properties, Anthocyanin Production and Chalcone Synthase Activity in Ginger (Zingiber officinale Roscoe) Varieties. Ali Ghasemzadeh, et al. Int J Mol Sci. 2012;13(11):14828-14844. PMC3509612, Figure 1

Flavonoid biosynthetic pathway. ANS, anthocyanidin synthase; AS, aureusidin synthase; C4H, cinnamate-4-hydroxylase; CHR, chalcone reductase; DFR, dihydroflavonol 4-reductase; DMID, 7,2′-dihydroxy,4′-methoxyisoflavanol dehydratase; F3H, flavanone 3-hydroxylase; F3′H, flavonoid 3′ hydroxylase; F3′5′H, flavonoid 3′5′ hydroxylase; FS1/FS2, flavone synthase; I2′H, isoflavone 2′-hydroxylase; IFR, isoflavone reductase; IFS, isoflavone synthase; IOMT, isoflavone O-methyltransferase; LCR, leucoanthocyanidin reductase; LDOX, leucoanthocyanidin dioxygenase OMTO-methyltransferase; PAL, phenylalanine ammonia-lyase; RT, rhamnosyl transferase; UFGT, UDP flavonoid glucosyl transferase; VR, vestitone reductase; STS, stilbene synthase; FLS, flavanol synthase [].
